2,5-dichlorotoluene degradation (MetaCyc pathway; reactions matched in BKMS-react)

- no enzyme assigned; carboxymethylenebutenolidase (EC 3.1.1.45) [Saccharomyces cerevisiae S288C YDL086W; Escherichia coli K-12 ysgA]: trans-2-chloro-3-methyldienelactone + H2O = 2-chloro-3-methylmaleylacetate
   note: natural substrates
   ids: MetaCyc RXN-10108; BRENDA BS364269
- chlorobenzene dioxygenase (EC 1.14.12.26): 2,5-dichlorotoluene + dioxygen + NADH + H+ = (1R,2S)-3,6-dichloro-4-methylcyclohexa-3,5-diene-1,2-diol + NAD+
   note: natural substrates
   ids: MetaCyc RXN-10091
- no enzyme assigned: 3,6-dichloro-4-methylcatechol + dioxygen = 2,5-dichloro-3-methyl-muconate + H+
   note: natural substrates
   ids: MetaCyc RXN-10097
- Chloromuconate cycloisomerase (EC 5.5.1.7): 3,6-dichloro-3a-methyl-dihydro-3H-furo[3,2-b]furan-2,5-dione = 2,5-dichloro-3-methyl-muconolactone + H+
   note: natural substrates
   ids: MetaCyc RXN-10105
- no enzyme assigned: 3,6-dichloro-3a-methyl-dihydro-3H-furo[3,2-b]furan-2,5-dione = 2-chloro-3-methyl-dienelactone + chloride + H+
   note: natural substrates
   ids: MetaCyc RXN-17087
- chlorobenzene dihydrodiol dehydrogenase (EC 1.3.1.119): (1R,2S)-3,6-dichloro-4-methylcyclohexa-3,5-diene-1,2-diol + NAD+ = 3,6-dichloro-4-methylcatechol + NADH + H+
   note: natural substrates
   ids: MetaCyc RXN-10094
- Chloromuconate cycloisomerase (EC 5.5.1.7): 2,5-dichloro-3-methyl-muconolactone = 2,5-dichloro-3-methyl-muconate + H+
   note: |FRAME: CPLX-7712| catalyzes both a 3,6- and a 1,4-cycloisomerization of -|FRAME: CPD-10853|. This 1,4 conversion accounts for only about  20% of the overall transformation |CITS: [12218011]|.; natural substrates
   ids: MetaCyc RXN-10102
Gene names in square brackets are Swiss-Prot proteins with that EC number.